Liver X receptor opens a new gateway to StAR and to steroid hormones
Liver X receptor opens a new gateway to StAR and to steroid hormones. Colin R. Jefcoate. J Clin Invest. 2006 Jul 3;116(7):1832-1835. PMC1483167, Figure 1

Cholesterol (Ch) enters adrenal cells through 2 routes that each delivers cholesterol to StAR for steroid synthesis: the LDL/endosome transfer pathway and the HDL/SR-B1/lipid droplet transfer pathway. Cholesterol leaves the cell by transfer from lipid droplets to caveolin (Cav) and then to the ABCA1 pump. LXR stimulates this pathway by increasing the level of ABCA1. Lipid droplets are very extensive in adrenal cells and comprise 95% cholesterol esters (ChE) due to high acyl-CoA:cholesterol acyltransferase (ACAT) activity. Cholesterol is transferred to StAR after activation of HSL, which hydrolyzes ChE to free cholesterol. The endosome transfer of cholesterol to StAR is mediated by the Nieman-Pick type C (NPC) transporter and the StAR-like protein MLN64. StAR mediates transfer of Ch to CYP11A1 inside the mitochondria, which initiates all steroidogenesis. In adrenals, 3β-DH generates progesterone and the activity of 3 cytochrome P450 enzymes (CYP11B1, CYP21, and CYP17) generates cortisol. LXR produces transcriptional changes by combining with RXR in the nucleus. Gene activation is shown as dashed lines. Some effects are mediated by the large increase in a second transcription factor, SREBP-1c, which is stored as an inactive precursor in the ER. StAR is a gene that is activated by both activated SREBP-1c and LXR. LXR-stimulated genes and pathways are highlighted in red. Other cholesterol transfer pathways are shown in blue. For further details, see ref. 3. LDL-R, LDL receptor.

Text mining of the figure suggests these Homo sapiens genes: ABCA1, CYP11A1, FAS, LDLR
